BREAKFIELD_PREDICTED_ATH-MIR156G
Arabidopsis thaliana, PlantGSEA

Predicted targets of ath-miR156g according to Breakfield et al., Genome Research 2011.

Collection: other

Genes (19):
AT1G53290, AT1G69170, AT2G21840, AT2G43700, AT2G46850, AT3G28690, MIR156d, MIR156e, MIR156g, SPL10, SPL11, SPL13A, SPL13B, SPL15, SPL2, SPL3, SPL4, SPL5, SPL9
